N(2)-(1-hydroxy-2-oxoethyl)-GMP + H2O = glycolate + GMP + H(+)
Rhea reaction RHEA:57304

Participants:
- N(2)-(1-hydroxy-2-oxoethyl)-GMP [N2-(1-hydroxy-2-oxoethyl)-GMP(2−)]: CHEBI:141576; formula C12H14N5O10P, charge -2; SMILES O=CC(O)Nc1nc2c(ncn2[C@@H]2O[C@H](COP(=O)([O-])[O-])[C@@H](O)[C@H]2O)c(=O)[nH]1
- H2O [water]: CHEBI:15377; formula H2O, charge 0; SMILES O
- glycolate: CHEBI:29805; formula C2H3O3, charge -1; SMILES O=C([O-])CO
- GMP [guanosine 5'-monophosphate(2−)]: CHEBI:58115; formula C10H12N5O8P, charge -2; SMILES Nc1nc2c(ncn2[C@@H]2O[C@H](COP(=O)([O-])[O-])[C@@H](O)[C@H]2O)c(=O)[nH]1
- H(+) [hydron]: CHEBI:15378; formula H, charge 1; SMILES [H+]
Reaction SMILES (left to right): [H]C(=O)C(O)N/C1=N/C2=C(N=CN2[C@@H]2O[C@H](COP(=O)([O-])[O-])[C@@H](O)[C@H]2O)C(=O)N1.[H]O[H]>>O=C([O-])CO.NC1=NC2=C(N=CN2[C@@H]2O[C@H](COP(=O)([O-])[O-])[C@@H](O)[C@H]2O)C(=O)N1.[H+]
Status: approved, chemically balanced.

Enzymes curated in Swiss-Prot (52 proteins, 50 organisms):
- Bos taurus (Bovine): PARK7, Parkinson disease protein 7 homolog (Q5E946; by similarity)
- Chlorocebus aethiops (Green monkey) (Cercopithecus aethiops): PARK7, Parkinson disease protein 7 homolog (Q95LI9; by similarity)
- Danio rerio (Zebrafish) (Brachydanio rerio): park7, Parkinson disease protein 7 homolog (Q5XJ36; by similarity)
- Escherichia coli (strain 55989 / EAEC): hchA, Protein/nucleic acid deglycase HchA (B7L8Y4; by sequence model)
- Escherichia coli (strain ATCC 8739 / DSM 1576 / NBRC 3972 / NCIMB 8545 / WDCM 00012 / Crooks): hchA, Protein/nucleic acid deglycase HchA (B1IZU5; by sequence model)
- Escherichia coli (strain K12 / DH10B): hchA, Protein/nucleic acid deglycase HchA (B1X6B7; by sequence model)
- Escherichia coli (strain K12 / MC4100 / BW2952): hchA, Protein/nucleic acid deglycase HchA (C4ZQN7; by sequence model)
- Escherichia coli (strain K12): hchA, Protein/nucleic acid deglycase 1 (P31658; curator inference; PMID:28596309); yhbO, Protein/nucleic acid deglycase 2 (P45470; curator inference; PMID:28596309); yajL, Protein/nucleic acid deglycase 3 (Q46948; curator inference; PMID:28596309)
- Escherichia coli (strain SE11): hchA, Protein/nucleic acid deglycase HchA (B6I112; by sequence model)
- Escherichia coli (strain SMS-3-5 / SECEC): hchA, Protein/nucleic acid deglycase HchA (B1LQP2; by sequence model)
- Escherichia coli (strain UTI89 / UPEC): hchA, Protein/nucleic acid deglycase HchA (Q1RAH5; by sequence model)
- Escherichia coli O139:H28 (strain E24377A / ETEC): hchA, Protein/nucleic acid deglycase HchA (A7ZN88; by sequence model)
- Escherichia coli O157:H7: hchA, Protein/nucleic acid deglycase HchA (Q8XB78; by sequence model)
- Escherichia coli O157:H7 (strain EC4115 / EHEC): hchA, Protein/nucleic acid deglycase HchA (B5YSJ3; by sequence model)
- Escherichia coli O17:K52:H18 (strain UMN026 / ExPEC): hchA, Protein/nucleic acid deglycase HchA (B7NBV8; by sequence model)
- Escherichia coli O1:K1 / APEC: hchA, Protein/nucleic acid deglycase HchA (A1ACB2; by sequence model)
- Escherichia coli O45:K1 (strain S88 / ExPEC): hchA, Protein/nucleic acid deglycase HchA (B7MCM0; by sequence model)
- Escherichia coli O6:H1 (strain CFT073 / ATCC 700928 / UPEC): hchA, Protein/nucleic acid deglycase HchA (P59331; by sequence model)
- Escherichia coli O6:K15:H31 (strain 536 / UPEC): hchA, Protein/nucleic acid deglycase HchA (Q0TGM8; by sequence model)
- Escherichia coli O7:K1 (strain IAI39 / ExPEC): hchA, Protein/nucleic acid deglycase HchA (B7NRB5; by sequence model)
- Escherichia coli O8 (strain IAI1): hchA, Protein/nucleic acid deglycase HchA (B7M3A5; by sequence model)
- Escherichia coli O81 (strain ED1a): hchA, Protein/nucleic acid deglycase HchA (B7MWF3; by sequence model)
- Escherichia coli O9:H4 (strain HS): hchA, Protein/nucleic acid deglycase HchA (A8A1G6; by sequence model)
- Gallus gallus (Chicken): PARK7, Protein/nucleic acid deglycase DJ-1 (Q8UW59; by similarity)
- Homo sapiens (Human): PARK7, Parkinson disease protein 7 (Q99497; curator inference; PMID:28596309)
- Mesocricetus auratus (Golden hamster): PARK7, Parkinson disease protein 7 homolog (Q7TQ35; by similarity)
- Mus musculus (Mouse): Park7, Parkinson disease protein 7 homolog (Q99LX0; by similarity)
- Pseudomonas aeruginosa (strain ATCC 15692 / DSM 22644 / CIP 104116 / JCM 14847 / LMG 12228 / 1C / PRS 101 / PAO1): hchA, Protein/nucleic acid deglycase HchA (Q9I4K0; by sequence model)
- Pseudomonas aeruginosa (strain LESB58): hchA, Protein/nucleic acid deglycase HchA (B7UX51; by sequence model)
- Pseudomonas aeruginosa (strain UCBPP-PA14): hchA, Protein/nucleic acid deglycase HchA (Q02IV5; by sequence model)
- Rattus norvegicus (Rat): Park7, Parkinson disease protein 7 homolog (O88767; by similarity)
- Salmonella typhimurium (strain LT2 / SGSC1412 / ATCC 700720): yajL, Protein/nucleic acid deglycase YajL (P55880; by similarity)
- Shigella boydii serotype 18 (strain CDC 3083-94 / BS512): hchA, Protein/nucleic acid deglycase HchA (B2TWL8; by sequence model)
- Shigella flexneri: hchA, Protein/nucleic acid deglycase HchA (P59332; by sequence model)
- Shigella flexneri serotype 5b (strain 8401): hchA, Protein/nucleic acid deglycase HchA (Q0T3G3; by sequence model)
- Shigella sonnei (strain Ss046): hchA, Protein/nucleic acid deglycase HchA (Q3Z0M5; by sequence model)
- Staphylococcus aureus (strain COL): hchA, Protein/nucleic acid deglycase HchA (Q5HIC4; by sequence model)
- Staphylococcus aureus (strain JH1): hchA, Protein/nucleic acid deglycase HchA (A6TZ28; by sequence model)
- Staphylococcus aureus (strain JH9): hchA, Protein/nucleic acid deglycase HchA (A5IQA5; by sequence model)
- Staphylococcus aureus (strain MRSA252): hchA, Protein/nucleic acid deglycase HchA (Q6GJB7; by sequence model)
- Staphylococcus aureus (strain MSSA476): hchA, Protein/nucleic acid deglycase HchA (Q6GBT6; by sequence model)
- Staphylococcus aureus (strain MW2): hchA, Protein/nucleic acid deglycase HchA (Q8NXY2; by sequence model)
- Staphylococcus aureus (strain Mu3 / ATCC 700698): hchA, Protein/nucleic acid deglycase HchA (A7WYY0; by sequence model)
- Staphylococcus aureus (strain Mu50 / ATCC 700699): hchA, Protein/nucleic acid deglycase HchA (P64312; by sequence model)
- Staphylococcus aureus (strain N315): hchA, Protein/nucleic acid deglycase HchA (P64313; by sequence model)
- Staphylococcus aureus (strain NCTC 8325 / PS 47): hchA, Protein/nucleic acid deglycase HchA (Q2G0M7; by sequence model)
- Staphylococcus aureus (strain Newman): hchA, Protein/nucleic acid deglycase HchA (A6QEK3; by sequence model)
- Staphylococcus aureus (strain USA300 / TCH1516): hchA, Protein/nucleic acid deglycase HchA (A8YZP8; by sequence model)
- Staphylococcus aureus (strain USA300): hchA, Protein/nucleic acid deglycase HchA (Q2FJ89; by sequence model)
- Staphylococcus aureus (strain bovine RF122 / ET3-1): hchA, Protein/nucleic acid deglycase HchA (Q2YSB0; by sequence model)

Literature: PMID:23334546, PMID:28596309
